EC 3.2.1.26: beta-fructofuranosidase (BRENDA) (part 12 of 22)
Reaction: raffinose + H2O = beta-D-fructofuranose + 6-O alpha-D-galactopyranosyl-alpha-D-glucopyranose

Source tissue:
- culture conditions of wild-type and mutant strains: preferred as carbohydrate and nitrogen sources are wheat bran and corn steep liquor, pH 5.5-6.5, optimal conditions, overview, fermentation kinetics of wild-type and mutant strains with different substrates in submerged fermentations, overview; Aspergillus niger [Rajoka 2005]
- dark-grown Nicotiana tabacum cells transformed with Agrobacterium tumefaciens; Nicotiana tabacum [Weil 1990]
- isozyme lbbetafruct2 is expressed in most tissues, except for mature leaves and sprouting storage roots, exspecially in sink organs; Ipomoea batatas [Wang 2005]
- tissue-specific expression of isozymes at flowering and during drought or heat stress, overview; Oryza sativa [Ji 2005]
- tomato lines with strongly reduced source leaf cell wall-bound invertase activity by RNAi inhibition, 10-15% source leaf activity, while sink leaves and petioles still have 40-60% of wild-type activity, no alterations in other organs and tissue: Lin8-RNAi line 33, line 50, line 57, gene-silencing; Solanum lycopersicum [Kocal 2008]
- amastigote (expressed to a higher extent in promastigotes than in amastigotes); Leishmania donovani, Leishmania major, Leishmania braziliensis [Belaz 2015]
- anther; Oryza sativa [Ji 2005]
- anther (invertase I is primarily localized in anthers, invertase II and III are present in much smaller amounts); Lilium longiflorum [Miller 1994]
- berry; Vitis vinifera, Vitis labrusca x Vitis vinifera [Ishikawa 1989, Pan 2005b]
- bulb; Allium cepa [Benkeblia 2004]
- caryopsis (in the coat barely visible expression of OsCIN3, in the embryo very strong expression of OsCIN3, in the endosperm weak expression of OsCIN3); Oryza sativa [Wang 2008]
- caryopsis (in the coat strong expression of OsCIN1, in the embryo barely visible expression of OsCIN1, in the endosperm no expression of OsCIN1); Oryza sativa [Wang 2008]
- caryopsis (in the coat weak expression of OsCIN2, in the embryo strong expression of OsCIN2, in the endosperm strong expression of OsCIN2); Oryza sativa [Wang 2008]
- cell culture; Nicotiana tabacum, Beta vulgaris, Daucus carota, Oxybasis rubra, Solanum lycopersicum [Nakamura 1988, Masuda 1988, Rausch 2004, Stano 2004]
- cell culture (invertase F-form and invertase S-form); Cyberlindnera jadinii [Belcarz 2002a]
- cell suspension culture; Nicotiana tabacum, Phyllostachys edulis, Solanum lycopersicum [Nakamura 1988, Liu 2006, Stano 2004, Roitsch 2004]
- cell suspension culture (co-expression of isozyme CWI with inhibitor CIF); Nicotiana tabacum [Rausch 2004]
- cell suspension culture (of single cells from leaf explant); Beta vulgaris [Masuda 1988]
- coleoptile (a soluble and a cell wall-bound enzyme); Triticum aestivum [Krishnan 1985]
- coleoptile (high invertase activity in the apical segment of the coleoptile, the level of activity decreases sharply with distance from the apex); Avena sativa [Pressey 1980]
- commercial preparation; Saccharomyces cerevisiae, Cyberlindnera jadinii [Sanjay 2005, Tananchai 2010, Andjelkovic 2012, Cadena 2011, Azodi 2011]
- conidium (isoenzyme P-2); Fusarium oxysporum [Nishizawa 1980, Onodera 1979]
- conidium (microconidia); Fusarium oxysporum [Onodera 1979]
- cotyledon; Arabidopsis thaliana [Tamoi 2010]
- cotyledon of seed. Separate growth of cotyledon types, Cot and Cot E based on a unique differential regeneration response, in vitro on Gamborg's B5 basal nutrient medium, 2% sucrose, and supplemented with N6-benzyladenine. Temporal differences in acid invertase enzyme activity are observed in differentiating explants. In general all N6-benzyladenine levels and both in the presence and/or absence of sucrose, acid invertase levels are lower in Cot than Cot E explants. A higher frequency of regeneration of Cot E explants is positively correlated with higher invertase activity. Invertase gene expression is highest in Cot explants at 12 and 15 days following culture; Vigna radiata [Maiti 2011]
- culture condition:rye flour-grown cell; Aspergillus terreus [Giraldo 2014]
- culture filtrate; Aspergillus ochraceus [Ghosh 2001]
- culture medium; Cyberlindnera jadinii [Belcarz 2002a]
- culture medium (of old cell cultures, isoenzyme P-2); Fusarium oxysporum [Onodera 1979]
- embryo; Gossypium hirsutum [Wang 2012]
- embryo (the ability of the maturing embryo to maintain mitotic activity is mediated by metabolic signals of the enzyme from the seed coat); Vicia faba [Roitsch 2004]
- endosperm; Gossypium hirsutum [Wang 2012]
- endosperm (localization of the cell wall-bound isozyme in the transfer cell layer); Hordeum vulgare [Roitsch 2004]
- epidermis; Pteris deflexa, Gossypium hirsutum [Sayago 2008, Ni 2012]
- fiber (VIN activity in elongating fibers is approximately 4-6fold higher than that in leaves, stems, and roots. It is undetectable in fiberless cotton seed epidermis but becomes evident in initiating fibers and remains high during their fast elongation and drops when elongation slows. A genotype with faster fiber elongation has significantly higher fiber VIN activity and hexose levels than a slow-elongating genotype); Gossypium hirsutum [Wang 2010]
- flag leaf; Oryza sativa [Ji 2005]
- flower; Woodfordia fruticosa, Oryza sativa, Solanum lycopersicum [Weersaooriya 2002, Ji 2005, Li 2012]
- flower (PaxgINV3 tightly regulated, probably floral-specific cell-wall invertase); Populus alba [Canam 2008]
- flower (co-expression of isozyme CWI with endogenous proteinous inhibitor VIF in flowers); Solanum lycopersicum [Rausch 2004]
- flower (highest expression); Solanum lycopersicum [Tauzin 2014]
- flower (low expression level of isozyme CWI, but high expression in androecium and gynoecium development); Nicotiana tabacum [Rausch 2004]
- flower bud (invertase I is primarily localized in anthers, invertase II and II are present at 5% of invertase I activity. Much higher levels of invertase II and III are found in the nonanther organs of the flower); Lilium longiflorum [Miller 1994]
- frond; Pteris deflexa [Sayago 2008]
- fruit; Carica papaya, Solanum lycopersicum, Prunus persica, Pyrus pyrifolia, Malus domestica, Vitis labrusca x Vitis vinifera, Vitis vinifera, Cucumis sativus, Mangifera indica [Lopez 1988, Nakagawa 1971, Moriguchi 1991, Westphal 2003, Hashizume 2003, Fotopoulos 2005, Pan 2005a, Pan 2005b, Roitsch 2004, Pan 2006, Jegou 2009, Reca 2008, Hu 2009, Li 2012, Li 2018, Li 2017b]
- fruit (green and ripening); Solanum pimpinellifolium, Solanum lycopersicum [Fotopoulos 2005]
- fruit (high expression in mature fruit); Solanum lycopersicum [Tauzin 2014]
- heterocyst (compared to invertase InvA, invertase InvB possesses a much higher catalytic activity. The higher activity may be responsible for the vital role of InvB in heterocyst development and nitrogen fixation); Nostoc sp. PCC 7120 = FACHB-418 [Xie 2018]
- hypocotyl; Glycine max, Vigna radiata, Solanum lycopersicum [Chen 1992, Yun 2002, Roitsch 2004]
- juice; Saccharum officinarum [del Rosario 1977, Batta 1991]
- kernel; Oryza sativa [Jia 2008]
- kernel (the vacuolar isozyme Inv-V is important in kernel development, overview); Zea mays [Roitsch 2004]
- leaf; Tropaeolum majus, Ricinus communis, Nicotiana glauca, Ipomoea batatas, Solanum tuberosum, Arabidopsis thaliana, Daucus carota, Oryza sativa, Nicotiana tabacum, Zea mays, Solanum lycopersicum, Agave tequilana [Isla 1988, Prado 1985, Rojo 1998, Huang 2003, Fotopoulos 2005, Trouverie 2004, Roitsch 2004, Kocal 2008, Jia 2008, Cortes-Romero 2012]
- leaf (VIN activity in elongating fibers is approximately 4-6fold higher than that in leaves, stems, and roots); Gossypium hirsutum [Wang 2010]
- leaf (barley detectable); Beta vulgaris [Masuda 1988]
- leaf (co-expression of isozyme CWI with endogenous proteinous inhibitor VIF in green leaves); Solanum lycopersicum [Rausch 2004]
- leaf (co-expression of isozyme CWIwith endogenous proteinous inhibitor CIF, green and senescent leaves); Nicotiana tabacum [Rausch 2004]
- leaf (expression of isoform LIN6 in sink tissues, such as pollen grains and vascular tissues of leaves and stems); Solanum lycopersicum [Proels 2009]
- leaf (high expression); Manihot esculenta [Yao 2014]
- leaf (low activity); Avena sativa [Pressey 1980]
- leaf (mature); Cucumis sativus [Hu 2009]
- leaf (mature green); Arabidopsis thaliana [Tang 1996]
- leaf (three soluble invertases); Hordeum vulgare [Obenland 1993]
- leaf (young and mature); Citrus sinensis [Schaffer 1986]
- leaf (young and mature, expression of isozyme lbbetafruct3 is restricted to shoots and leaves); Ipomoea batatas [Wang 2005]
- mature plant; Agave tequilana [Cortes-Romero 2012]
- midgut (the enzyme is highly and specifically expressed in the midgut and silk gland); Bombyx mori [Guo 2018]
- mycelium; Phytophthora megasperma, Trametes sanguinea, Aspergillus niger, Aspergillus oryzae, Aureobasidium pullulans [West 1980, Quiroga 1995, Fernandez 2007]
- mycelium (isoenzyme P-1); Fusarium oxysporum [Nishizawa 1980, Onodera 1979]
- nectary; Ricinus communis [Millan-Canongo 2014]
- nodule; Cicer arietinum [Asthir 1997]
- panicle; Oryza sativa [Ji 2005]
- parenchyma; Pteris deflexa [Sayago 2008]
- petiole; Pteris deflexa [Sayago 2008]
- phloem; Pteris deflexa, Cucumis sativus, Manihot esculenta [Sayago 2008, Hu 2009, Yao 2014]
- pineal peduncle (cell-wall invertase isozymes CIN1-3, 5, and 8, high expression level of CIN2, plant hormones abscisic acid and gibberellic acid induce cell wall isozyme CIN2 in peduncles antagonizing both peduncle elongation and maintenance of CIN2 transcript levels); Oryza sativa [Ji 2005]
- plantlet; Zea mays [Trouverie 2004]
- pollen; Lilium auratum [Singh 1984]
- pollen (cell wall-bound isozyme Inv-CW has an essential function in carbohydrate supply); Nicotiana tabacum [Roitsch 2004]
- pollen (expression of isoform LIN6 in sink tissues, such as pollen grains and vascular tissues of leaves and stems); Solanum lycopersicum [Proels 2009]
- promastigote (expressed to a higher extent in promastigotes than in amastigotes. Induction increases over time and the strongest mRNA induction is observed at day 7, suggesting that invertase expression is highly expressed by promastigotes at stationary phase); Leishmania donovani, Leishmania major, Leishmania braziliensis [Belaz 2015]
- reproductive system (in the anther strong expression of OsCIN2, in the ovary strong expression of OsCIN2, in the caryopsis day 4 strong expression of OsCIN2 (strong in vascular parenchyma of chalazal vein, weak in cross-cells, nucellar tissue, endosperm, and lateral vein, and not in pericarp), in the caryopsis day 7 strong expression of OsCIN2 (strong in vascular parenchyma of chalazal vein xylem and aleurone layer, weak in vascular parenchyma of chalazal vein phloem, cross-cells, nucellar projection, inner endosperm, very weakly in pericarp and nucellar epidermis), in the caryopsis day 15 very middle strong expression of OsCIN2, in the caryopsis day 25 almost no expression of OsCIN2); Oryza sativa [Wang 2008]
- reproductive system (in the anther very strong expression of OsCIN3, in the ovary strong expression of OsCIN3, in the caryopsis day 4 strong expression of OsCIN3 (strong in vascular parenchyma of chalazal vein phloem, cross-cells, nucellar epidermis, endosperm, and lateral vein, weak in vascular parenchyma of chalazal vein xylem, nucellar projection, nucellus, and pericarp), in the caryopsis day 7 strong expression of OsCIN3 (strong in vascular parenchyma of chalazal phloem and aleurone layer, weak in vascular parenchyma of chalazal vein, cross-cells, nucellar projection, epidermis, and endosperm), in the caryopsis day 15 very weak expression of OsCIN3, in the caryopsis day 25 almost no expression of OsCIN3); Oryza sativa [Wang 2008]
- reproductive system (in the anther weak expression of OsCIN1, in the ovary strong expression of OsCIN1, in the caryopsis day 4 strong expression of OsCIN1, in the caryopsis day 7 strong expression of OsCIN1, in the caryopsis day 15 very weak expression of OsCIN1, and in the caryopsis day 25 almost no expression of OsCIN1); Oryza sativa [Wang 2008]
- root; Beta vulgaris, Pseudomonas fluorescens, Daucus carota, Zea mays, Rumex dentatus, Oryza sativa, Solanum lycopersicum, Arabidopsis thaliana, Metarhizium robertsii, Elsholtzia haichowensis, Sulla carnosa [Masuda 1987, Bugbee 1984, Fotopoulos 2005, Trouverie 2004, Huang 2008, Jia 2008, Tauzin 2014, Gao 2014, Liao 2013, Liu 2015, Farhat 2016]
- root (VIN activity in elongating fibers is approximately 4-6fold higher than that in leaves, stems, and roots); Gossypium hirsutum [Wang 2010]
- root (aged slices of mature roots); Beta vulgaris [Masuda 1980]
- root (high expression level of isozyme CWI); Nicotiana tabacum [Rausch 2004]
- root (in the root tips, the activity of the vacuolar and cell wall-bound invertases increases markedly under water stress resulting in the accumulation of hexoses (glucose and fructose) that contributes significantly to osmotic adjustment. A transient rise in hydrogen peroxide (H2O2) precedes the enhancement of invertases upon exposure to osmotic stress. H2O2 probably generated by a NADPH oxidase is required as a signalling molecule for the up-regulation of the vacuolar invertase activity in the root tips under osmotic stress, thereby enhancing the capacity for osmotic adjustment); Triticum aestivum [Koenigshofer 2015]
- root (low activity); Avena sativa [Pressey 1980]
- sclerenchyma; Pteris deflexa [Sayago 2008]
- seed; Arabidopsis thaliana, Hordeum vulgare, Gossypium hirsutum [Fotopoulos 2005, Roitsch 2004, Wang 2012, Wang 2013b]
- seed (VIN activity is undetectable in fiberless cotton seed epidermis but becomes evident in initiating fibers); Gossypium hirsutum [Wang 2010]
- seed (cell wall invertase INCW2 localizes exclusively to the basal endosperm transfer cells of developing seeds); Zea mays [Kang 2009]
- seed (expression in germinating seed and seedling); Solanum lycopersicum [Proels 2009]
- seed (expression of isozyme Inv-CW in the thin-walled parenchyma of the seed coat, the site of assimilate unloading into the apoplast); Vicia faba [Roitsch 2004]
- seed (seed coat invertase expression may be required for adequate sugar supply and balanced sugar and auxin signaling to support filial tissue development); Gossypium hirsutum [Wang 2016]
- seedling; Beta vulgaris, Nicotiana tabacum, Zea mays, Solanum lycopersicum, Triticum aestivum [Masuda 1980, Rausch 2004, Roitsch 2004, Koenigshofer 2015]
- seedling (OsCIN3 is more constitutively expressed in all sink and source tissues); Oryza sativa [Wang 2008]
- seedling (expression in germinating seed and seedling); Solanum lycopersicum [Proels 2009]
- seedling (highest activity at the apex of the coleoptile, much lower in the primary leaf, mesocotyl and root); Avena sativa [Pressey 1980]
- seedling (strong expression of OsCIN1 (sink and source tissues)); Oryza sativa [Wang 2008]
- seedling (strong expression of OsCIN2 (sink tissues)); Oryza sativa [Wang 2008]
- shoot; Pisum sativum, Sulla carnosa [Fotopoulos 2005, Farhat 2016]
- shoot (expression of isozyme lbbetafruct3 is restricted to shoots and leaves); Ipomoea batatas [Wang 2005]
- shoot (shoot of etiolated seedling); Pisum sativum [Kim 2010]
- silk gland (expressed at high levels at both the transcriptional and translational levels. The enzyme might function as a digestive enzyme to hydrolyze sugar in the silk gland lumen); Bombyx mori [Guo 2018]
- stem; Oryza sativa, Agave tequilana, Solanum lycopersicum [Jia 2008, Cortes-Romero 2012, Tauzin 2014]
- stem (VIN activity in elongating fibers is approximately 4-6fold higher than that in leaves, stems, and roots); Gossypium hirsutum [Wang 2010]
- stem (expression of isoform LIN6 in sink tissues, such as pollen grains and vascular tissues of leaves and stems); Solanum lycopersicum [Proels 2009]
- tapetum (cell wall-bound isozyme Inv-CW has an essential function in carbohydrate supply); Nicotiana tabacum [Roitsch 2004]
- transfer cell precursor (strong expression of isoform CWIN1); Gossypium hirsutum [Wang 2012]
- tuber; Solanum tuberosum, Helianthus tuberosus, Manihot esculenta [Fotopoulos 2005, Szarka 2008, Kumari 2013, Yao 2014, McKenzie 2013]
- vascular tissue; Pteris deflexa [Sayago 2008]
- vegetative cell (PaxgINV1 exclusively involved in dormancy processes, PaxgINV2 rather in phloem uploading and providing actively growing tissue such as xylem); Populus alba [Canam 2008]
- vegetative cell (in the shoot strong expression of OsCIN1, in the root strong expression of OsCIN1, in the sink leaf blade strong expression of OsCIN1, in the source leaf blade weak expression of OsCIN1, in the leaf sheath weak expression of OsCIN1, in the internode weak expression of OsCIN1); Oryza sativa [Wang 2008]
- vegetative cell (in the shoot strong expression of OsCIN3, in the root strong expression of OsCIN3, in the sink leaf blade very strong expression of OsCIN3, in the source leaf blade strong expression of OsCIN3, in the leaf sheath strong expression of OsCIN3, in the internode strong expression of OsCIN3); Oryza sativa [Wang 2008]
- vegetative cell (in the shoot weak expression of OsCIN2, in the root weak expression of OsCIN2, in the sink leaf blade strong expression of OsCIN2, in the source leaf blade no expression of OsCIN2, in the leaf sheath no expression of OsCIN2, in the internode strong expression of OsCIN2); Oryza sativa [Wang 2008]
- whole body (whole fly homogenates); Phlebotomus papatasi [Jacobson 2007]
- xylem; Manihot esculenta [Yao 2014]

References:
[Lopez 1988] Lopez, M.E.; Vattuone, M.A.; Sampietro, A.R. Partial purification and properties of invertase from Carica papaya fruits (1988), Phytochemistry, 27, 3077-3081.
[Ishikawa 1989] Ishikawa, N.; Nakagawa, H.; Ogura, N. Isoforms of invertase in grape berries (1989), Agric. Biol. Chem., 53, 837-838.
[Nakagawa 1971] Nakagawa, H.; Kawasaki, Y.; Ogura, N.; Takehana, H. Purification and some properties of two types of beta-fructofuranosidase from tomato fruit (1971), Agric. Biol. Chem., 36, 18-26.
[Masuda 1987] Masuda, H.; Takahashi, T.; Sugawara, S. The occurence and properties of alkaline invertase in mature roots of sugar beets (1987), Agric. Biol. Chem., 51, 2309-2314.
[Schaffer 1986] Schaffer, A.A. Invertases in young and mature leaves of Citrus sinensis (1986), Phytochemistry, 25, 2275-2277.
[Krishnan 1985] Krishnan, H.B.; Blanchette, J.T.; Okita, T.W. Wheat invertases. Characterization of cell wall-bound and soluble forms (1985), Plant Physiol., 78, 241-245.
[Singh 1984] Singh, M.B.; Knox, R.B. Invertases of lilium pollen. Characterization and activity during in vitro germination (1984), Plant Physiol., 74, 510-515.
[Masuda 1980] Masuda, H.; Sugawara, S. Purification and some properties of cell wall-bound invertases from sugar beet seedlings and aged slices of mature roots (1980), Plant Physiol., 66, 93-96.
[Nishizawa 1980] Nishizawa, M.; Maruyama, Y.; Nakamura, M. Purification and characterization of invertase isoenzymes from Fusarium oxysporum (1980), Agric. Biol. Chem., 44, 489-498.
[del Rosario 1977] del Rosario, E.J.; Santisopasri, V. Characterization and inhibition of invertases in sugar cane juice (1977), Phytochemistry, 16, 443-445.
[Nakamura 1988] Nakamura, M.; Hagimori, M.; Matsumoto, T. Purification and characterization of acid invertase from cultured tobacco cells (1988), Agric. Biol. Chem., 52, 3157-3158.
[Isla 1988] Isla, M.I.; Vattuone, M.A.; Gutierrez, M.I.; Sampietro, A.R. Acid invertase from Tropaeolum leaves (1988), Phytochemistry, 27, 1993-1998.
[Prado 1985] Prado, F.E.; Vattuone, M.A.; Fleischmacher, O.L.; Sampietro, A.R. Purification and characterization of Ricinus communis invertase (1985), J. Biol. Chem., 260, 4952-4957.
[Bugbee 1984] Bugbee, W.M. Partial purification and properties of an invertase from Pseudomonas fluorescens (1984), Can. J. Microbiol., 30, 1326-1329.
[Onodera 1979] Onodera, K.; Maruyama, Y. Purification and crystallization of invertases from Fusarium oxysporum (1979), J. Gen. Appl. Microbiol., 25, 335-337.
[West 1980] West, C.; Wade, M.; McMillan III, C.; Albersheim, P. Purification and properties of invertases extractable from Phytophthora megasperma var. sojae mycelia (1980), Arch. Biochem. Biophys., 201, 25-35.
[Pressey 1980] Pressey, R.; Avants, J.K. Invertases in oat seedlings (1980), Plant Physiol., 65, 135-140.
[Masuda 1988] Masuda, H.; Takahashi, T.; Sugawara, S. Acid and alkaline invertases in suspension cultures of sugar beet cells (1988), Plant Physiol., 86, 312-317.
[Quiroga 1995] Quiroga, E.N.; Vattuone, M.A.; Sampietro, A.R. Purification and characterization of the invertase from Pycnoporus sanguineus (1995), Biochim. Biophys. Acta, 1251, 75-80.
[Moriguchi 1991] Moriguchi, T.; Sanada, T.; Yamaki, S. Properties of acid invertase purified from peach fruits (1991), Phytochemistry, 30, 95-97.
[Tang 1996] Tang, X.; Ruffner, H.P.; Scholes, J.D.; Rolfe, S.A. Purification and characterisation of soluble invertases from leaves of Arabidopsis thaliana (1996), Planta, 198, 17-23.
[Weil 1990] Weil, M.; Rausch, T. Cell wall invertase in tobacco crown gall cells. Enzyme properties and regulation by auxin (1990), Plant Physiol., 94, 1575-1581.
[Obenland 1993] Obenland, D.M.; Simmen, U.; Boller, T.; Wiemken, A. Purification and characterization of three soluble invertases from barley (Hordeum vulgare L.) leaves (1993), Plant Physiol., 101, 1331-1339.
[Miller 1994] Miller, W.B.; Ranwala, A.P. Characterization and localization of three soluble invertase forms from Lilium longiflorum flower buds (1994), Physiol. Plant., 92, 247-253.
[Batta 1991] Batta, S.K.; Singh, J.; Sharma, K.P.; Singh, R. Kinetic properties and inhibition of soluble acid invertase from sugarcane juice (1991), Plant Physiol. Biochem., 29, 415-419.
[Rojo 1998] Rojo, H.P.; Quiroga, E.N.; Vattuone, M.A.; Sampietro, A.R. Nicotiana glauca invertase: characterization and effects of endogenous alkaloids (1998), Phytochemistry, 49, 965-969.
[Chen 1992] Chen, J.Q.; Black, C.C. Biochemical and immunological properties of alkaline invertase isolated from sprouting soybean hypocotyls (1992), Arch. Biochem. Biophys., 295, 61-69.
[Asthir 1997] Asthir, B.; Singh, R. Purification and characterization of neutral invertase from chickpea nodules (1997), Indian J. Biochem. Biophys., 24, 529-534.
[Belcarz 2002a] Belcarz, A.; Ginalska, G.; Lobarzewski, J.; Penel, C. The novel non-glycosylated invertase from Candida utilis (the properties and the conditions of production and purification) (2002), Biochim. Biophys. Acta, 1594, 40-53.
[Westphal 2003] Westphal, S.; Kolarich, D.; Foetisch, K.; Lauer, I.; Altmann, F.; Conti, A.; Crespo, J.F.; Rodriguez, J.; Enrique, E.; Vieths, S.; Scheurer, S. Molecular characterization and allergenic activity of Lyc e 2 (beta-fructofuranosidase), a glycosylated allergen of tomato (2003), Eur. J. Biochem., 270, 1327-1337.
[Ghosh 2001] Ghosh, K.; Dhar, A.; Samanta, T.B. Purification and characterization of an invertase produced by Aspergillus ochraceus TS (2001), Indian J. Biochem. Biophys., 38, 180-185.
[Weersaooriya 2002] Weersaooriya, M.K.B.; Yatawara, H.P. Purification and properties of invertase from the flowers of Woodfordia fruticosa (2002), Indian J. Biochem. Biophys., 39, 347-350.
[Huang 2003] Huang, W.C.; Wang, A.Y.; Wang, L.T.; Sung, H.Y. Expression and characterization of sweet potato invertase in Pichia pastoris (2003), J. Agric. Food Chem., 51, 1494-1499.
[Hashizume 2003] Hashizume, H.; Tanase, K.; Shiratake, K.; Mori, H.; Yamaki, S. Purification and characterization of two soluble acid invertase isozymes from Japanese pear fruit (2003), Phytochemistry, 63, 125-129.
[Yun 2002] Yun, H.S.; Yoon, I.S.; Kang, B.G. Rapid repression of vacuolar invertase in mungbean hypocotyl segments and regulation by sucrose, auxin and light (2002), Plant Growth Regul., 38, 181-189.
[Rausch 2004] Rausch, T.; Greiner, S. Plant protein inhibitors of invertases (2004), Biochim. Biophys. Acta, 1696, 253-261.
[Sanjay 2005] Sanjay, G.; Sugunan, S. Enhanced pH and thermal stabilities of invertase immobilized on montmorillonite K-10 (2005), Food Chem., 94, 573-579.
[Liu 2006] Liu, C.; Huang, L.; Chang, C.; Sung, H. Purification and characterization of soluble invertases from suspension-cultured bamboo (Bambusa edulis) cells (2006), Food Chem., 96, 621-631.
[Benkeblia 2004] Benkeblia, N.; Onodera, S.; Yoshihira, T.; Kosaka, S.; Shiomi, N. Effect of temperature on soluble invertase activity, and glucose, fructose and sucrose status of onion bulbs (Allium cepa) in store (2004), Int. J. Food Sci. Nutr., 55, 325-331.
[Wang 2005] Wang, L.T.; Wang, A.Y.; Hsieh, C.W.; Chen, C.Y.; Sung, H.Y. Vacuolar invertases in sweet potato: molecular cloning, characterization, and analysis of gene expression (2005), J. Agric. Food Chem., 53, 3672-3678.
[Fotopoulos 2005] Fotopoulos, V. Plant invertases: structure, function and regulation of a diverse enzyme family (2005), J. Biol. Res., 4, 127-137.
[Pan 2005a] Pan, Q.; Zou, K.; Peng, C.; Wang, X.; Zhang, D. Purification, biochemical and immunological characterization of acid invertases from apple fruit (2005), J. Integr. Plant Biol., 47, 50-59.
[Stano 2004] Stano, J.; Micieta, K.; Tintemann, H.; Kovacs, P. Identification and determination of invertase secreted by tomato cells (2004), Pharmazie, 59, 323-324.
[Pan 2005b] Pan, Q.; Li, M.; Peng, C.; Zhang, N.; Zou, X.; Zou, K.; Wang, X.; Yu, X.; Wang, X.; Zhang, D. Abscisic acid activates acid invertases in developing grape berry (2005), Physiol. Plant., 125, 157-170.
[Ji 2005] Ji, X.M.; Raveendran, M.; Oane, R.; Ismail, A.; Lafitte, R.; Bruskiewich, R.; Cheng, S.H.; Bennett, J. Tissue-specific expression and drought responsiveness of cell-wall invertase genes of rice at flowering (2005), Plant Mol. Biol., 59, 945-964.
[Trouverie 2004] Trouverie, J.; Chateau-Joubert, S.; Thevenot, C.; Jacquemot, M.P.; Prioul, J.L. Regulation of vacuolar invertase by abscisic acid or glucose in leaves and roots from maize plantlets (2004), Planta, 219, 894-905.
[Roitsch 2004] Roitsch, T.; Gonzalez, M.C. Function and regulation of plant invertases: sweet sensations (2004), Trends Plant Sci., 9, 606-613.
[Rajoka 2005] Rajoka, M.I.; Yasmeen, A. Improved productivity of beta-fructofuranosidase by a derepressed mutant of Aspergillus niger from conventional and non-conventional substrates (2005), World J. Microbiol. Biotechnol., 21, 471-478.
[Fernandez 2007] Fernandez, R.C.; Ottoni, C.A.; da Silva, E.S.; Matsubara, R.M.; Carter, J.M.; Magossi, L.R.; Wada, M.A.; de Andrade Rodrigues, M.F.; Maresma, B.G.; Maiorano, A.E. Screening of beta-fructofuranosidase-producing microorganisms and effect of pH and temperature on enzymatic rate (2007), Appl. Microbiol. Biotechnol., 75, 87-93.
[Huang 2008] Huang, Y.; Xiong, Z.T.; Dai, L.P.; Gao, J.Q. Effect of Cu stress on the invertase activity and root growth in two populations of Rumex dentatus L. with different Cu tolerance (2008), Environ. Toxicol., 23, 443-450.
[Jacobson 2007] Jacobson, R.L.; Studentsky, L.; Schlein, Y. Glycolytic and chitinolytic activities of Phlebotomus papatasi (Diptera: Psychodidae) from diverse ecological habitats (2007), Folia Parasitol., 54, 301-309.
[Pan 2006] Pan, Q.; Yu, X.; Zhang, N.; Zou, X.; Peng, C.; Wang, X.; Zou, K.; Zhang, D. Activity, but not expression, of soluble and cell wall-bound acid invertases is induced by abscisic acid in developing apple fruit (2006), J. Integr. Plant Biol., 48, 536-549.
[Jegou 2009] Jegou, S.; Conreux, A.; Villaume, S.; Hovasse, A.; Schaeffer, C.; Cilindre, C.; Van Dorsselaer, A.; Jeandet, P. One step purification of the grape vacuolar invertase (2009), Anal. Chim. Acta, 638, 75-78.
[Reca 2008] Reca, I.B.; Brutus, A.; DAvino, R.; Villard, C.; Bellincampi, D.; Giardina, T. Molecular cloning, expression and characterization of a novel apoplastic invertase inhibitor from tomato (Solanum lycopersicum) and its use to purify a vacuolar invertase (2008), Biochimie, 90, 1611-1623.
[Sayago 2008] Sayago, J.E.; Ordonez, R.M.; Isla, M.I. Acid invertase localization in leaves of the fern Pteris deflexa link (2008), Eur. J. Histochem., 52, 255-262.
[Wang 2008] Wang, Y.Q.; Wei, X.L.; Xu, H.L.; Chai, C.L.; Meng, K.; Zhai, H.L.; Sun, A.J.; Peng, Y.G.; Wu, B.; Xiao, G.F.; Zhu, Z. Cell-wall invertases from rice are differentially expressed in Caryopsis during the grain filling stage (2008), J. Integr. Plant Biol., 50, 466-474.
[Kocal 2008] Kocal, N.; Sonnewald, U.; Sonnewald, S. Cell wall-bound invertase limits sucrose export and is involved in symptom development and inhibition of photosynthesis during compatible interaction between tomato and Xanthomonas campestris pv vesicatoria (2008), Plant Physiol., 148, 1523-1536.
[Jia 2008] Jia, L.; Zhang, B.; Mao, C.; Li, J.; Wu, Y.; Wu, P.; Wu, Z. OsCYT-INV1 for alkaline/neutral invertase is involved in root cell development and reproductivity in rice (Oryza sativa L.) (2008), Planta, 228, 51-59.
[Szarka 2008] Szarka, A.; Horemans, N.; Passarella, S.; Tarcsay, A.; Orsi, F.; Salgo, A.; Banhegyi, G. Demonstration of an intramitochondrial invertase activity and the corresponding sugar transporters of the inner mitochondrial membrane in Jerusalem artichoke (Helianthus tuberosus L.) tubers (2008), Planta, 228, 765-775.
[Canam 2008] Canam, T.; Mak, S.W.; Mansfield, S.D. Spatial and temporal expression profiling of cell-wall invertase genes during early development in hybrid poplar (2008), Tree Physiol., 28, 1059-1067.
[Hu 2009] Hu, L.; Meng, F.; Wang, S.; Sui, X.; Li, W.; Wei, Y.; Sun, J.; Zhang, Z. Changes in carbohydrate levels and their metabolic enzymes in leaves, phloem sap and mesocarp during cucumber (Cucumis sativus L.) fruit development (2009), Sci. Hortic., 121, 131-137.
[Tananchai 2010] Tananchai, P.; Chisti, Y. Stabilization of invertase by molecular engineering (2010), Biotechnol. Prog., 26, 111-117.
[Tamoi 2010] Tamoi, M.; Tabuchi, T.; Demuratani, M.; Otori, K.; Tanabe, N.; Maruta, T.; Shigeoka, S. Point mutation of a plastidic invertase inhibits development of the photosynthetic apparatus and enhances nitrate assimilation in sugar-treated Arabidopsis seedlings (2010), J. Biol. Chem., 285, 15399-15407.
[Proels 2009] Proels, R.K.; Roitsch, T. Extracellular invertase LIN6 of tomato: a pivotal enzyme for integration of metabolic, hormonal, and stress signals is regulated by a diurnal rhythm (2009), J. Exp. Bot., 60, 1555-1567.
[Kang 2009] Kang, B.H.; Xiong, Y.; Williams, D.S.; Pozueta-Romero, D.; Chourey, P.S. Miniature1-encoded cell wall invertase is essential for assembly and function of wall-in-growth in the maize endosperm transfer cell (2009), Plant Physiol., 151, 1366-1376.
[Andjelkovic 2012] Andjelkovic, U.; Theisgen, S.; Scheidt, H.A.; Petkovic, M.; Huster, D.; Vujcic, Z. The thermal stability of the external invertase isoforms from Saccharomyces cerevisiae correlates with the surface charge density (2012), Biochimie, 94, 510-515.
[Cadena 2011] Cadena, P.G.; Wiggers, F.N.; Silva, R.A.; Lima Filho, J.L.; Pimentel, M.C. Kinetics and bioreactor studies of immobilized invertase on polyurethane rigid adhesive foam (2011), Biores. Technol., 102, 513-518.
[Kim 2010] Kim, D.; Park, S.Y.; Chung, Y.; Park, J.; Lee, S.; Lee, T.K. Biochemical characterization of soluble acid and alkaline invertases from shoots of etiolated pea seedlings (2010), J. Integr. Plant Biol., 52, 536-548.
[Azodi 2011] Azodi, M.; Falamaki, C.; Mohsenifar, A. Sucrose hydrolysis by invertase immobilized on functionalized porous silicon (2011), J. Mol. Catal. B, 69, 154-160.
[Maiti 2011] Maiti, S.; Kundu, S.; Chakraborty, D.; Paul, S.; Sengupta, S.; Das, K.; Pal, A. Developmentally regulated temporal expression and differential acid invertase activity in differentiating cotyledonary explants of mungbean [Vigna radiata (L.) Wilczek] (2011), Plant Cell Tissue Organ Cult., 107, 417-425.
[Wang 2010] Wang, L.; Li, X.R.; Lian, H.; Ni, D.A.; He, Y.K.; Chen, X.Y.; Ruan, Y.L. Evidence that high activity of vacuolar invertase is required for cotton fiber and Arabidopsis root elongation through osmotic dependent and independent pathways, respectively (2010), Plant Physiol., 154, 744-756.
[Cortes-Romero 2012] Cortes-Romero, C.; Martinez-Hernandez, A.; Mellado-Mojica, E.; Lopez, M.G.; Simpson, J. Molecular and functional characterization of novel fructosyltransferases and invertases from Agave tequilana (2012), PLoS ONE, 7, e35878.
[Ni 2012] Ni, D. Role of vacuolar invertase in regulating Arabidopsis stomatal opening (2012), Acta Physiol. Plant., 34, 2449-2452.
[Kumari 2013] Kumari, V.; Das, N. Vacuolar invertases in potato (Solanum tuberosum L.): Molecular cloning, characterization, sequence comparison, and analysis of gene expression in the cultivars (2013), Acta Physiol. Plant., 35, 2055-2068.
[Tauzin 2014] Tauzin, A.S.; Sulzenbacher, G.; Lafond, M.; Desseaux, V.; Reca, I.B.; Perrier, J.; Bellincampi, D.; Fourquet, P.; Leveque, C.; Giardina, T. Functional characterization of a vacuolar invertase from Solanum lycopersicum: post-translational regulation by N-glycosylation and a proteinaceous inhibitor (2014), Biochimie, 101, 39-49.
[Millan-Canongo 2014] Millan-Canongo, C.; Orona-Tamayo, D.; Heil, M. Phloem sugar flux and jasmonic acid-responsive cell wall invertase control extrafloral nectar secretion in Ricinus communis (2014), J. Chem. Ecol., 40, 760-769.
[Li 2012] Li, Z.; Palmer, W.; Martin, A.; Wang, R.; Rainsford, F.; Jin, Y.; Patrick, J.; Yang, Y.; Ruan, Y. High invertase activity in tomato reproductive organs correlates with enhanced sucrose import into, and heat tolerance of, young fruit (2012), J. Exp. Bot., 63, 1155-1166.
[Yao 2014] Yao, Y.; Wu, X.H.; Geng, M.T.; Li, R.M.; Liu, J.; Hu, X.W.; Guo, J.C. Cloning, 3D modeling and expression analysis of three vacuolar invertase genes from cassava (Manihot esculenta Crantz) (2014), Molecules, 19, 6228-6245.
[McKenzie 2013] McKenzie, M.J.; Chen, R.K.; Harris, J.C.; Ashworth, M.J.; Brummell, D.A. Post-translational regulation of acid invertase activity by vacuolar invertase inhibitor affects resistance to cold-induced sweetening of potato tubers (2013), Plant Cell Environ., 36, 176-185.
[Gao 2014] Gao, J.; van Kleeff, P.J.; Oecking, C.; Li, K.W.; Erban, A.; Kopka, J.; Hincha, D.K.; de Boer, A.H. Light modulated activity of root alkaline/neutral invertase involves the interaction with 14-3-3 proteins (2014), Plant J., 80, 785-796.
[Wang 2012] Wang, L.; Ruan, Y.L. New insights into roles of cell wall invertase in early seed development revealed by comprehensive spatial and temporal expression patterns of GhCWIN1 in cotton (2012), Plant Physiol., 160, 777-787.
[Wang 2013b] Wang, L.; Liao, S.; Ruan, Y.L. Cell wall invertase as a regulator in determining sequential development of endosperm and embryo through glucose signaling early in seed development (2013), Plant Signal. Behav., 8, e22722.
[Liao 2013] Liao, X.; Fang, W.; Lin, L.; Lu, H.L.; St Leger, R.J. Metarhizium robertsii produces an extracellular invertase (MrINV) that plays a pivotal role in rhizospheric interactions and root colonization (2013), PLoS ONE, 8, e78118.
[Giraldo 2014] Giraldo, M.A.; Goncalves, H.B.; Furriel, R.d.o.s..P.; Jorge, J.A.; Guimaraes, L.H. Characterization of the co-purified invertase and beta-glucosidase of a multifunctional extract from Aspergillus terreus (2014), World J. Microbiol. Biotechnol., 30, 1501-1510.
[Liu 2015] Liu, C.; Xu, Z.; Cai, S.; Zhang, L.; Xiong, Z. cDNA cloning, heterologous expression and characterization of a cell wall invertase from copper tolerant population of Elsholtzia haichowensis (2015), Biologia, 70, 1063-1069 .
[Belaz 2015] Belaz, S.; Rattier, T.; Lafite, P.; Moreau, P.; Routier, F.H.; Robert-Gangneux, F.; Gangneux, J.P.; Daniellou, R. Identification, biochemical characterization, and in-vivo expression of the intracellular invertase BfrA from the pathogenic parasite Leishmania major (2015), Carbohydr. Res., 415, 31-38 .
[Xie 2018] Xie, J.; Hu, H.X.; Cai, K.; Xia, L.Y.; Yang, F.; Jiang, Y.L.; Chen, Y.; Zhou, C.Z. Structural and enzymatic analyses of Anabaena heterocyst-specific alkaline invertase InvB (2018), FEBS Lett., 592, 1589-1601 .
[Li 2018] Li, R.; Hou, Z.; Zou, H.; Wang, Y.; Liao, X. Inactivation kinetics, structural, and morphological modification of mango soluble acid invertase by high pressure processing combined with mild temperatures (2018), Food Res. Int., 105, 845-852 .
[Guo 2018] Guo, P.C.; Wang, Q.; Wang, Z.; Dong, Z.; He, H.; Zhao, P. Biochemical characterization and functional analysis of invertase Bmsuc1 from silkworm, Bombyx mori (2018), Int. J. Biol. Macromol., 107, 2334-2341 .
[Li 2017b] Li, R.; Li, J.; Liao, X.; Wang, Y. Purification and characterisation of soluble acid invertase from mango fruits (2017), Int. J. Food Sci. Technol., 52, 906-915 .
[Koenigshofer 2015] Koenigshofer, H.; Loeppert, H.G. Regulation of invertase activity in different root zones of wheat (Triticum aestivum L.) seedlings in the course of osmotic adjustment under water deficit conditions (2015), J. Plant Physiol., 183, 130-137 .
[Farhat 2016] Farhat, N.; Smaoui, A.; Maurousset, L.; Porcheron, B.; Lemoine, R.; Abdelly, C.; Rabhi, M. Sulla carnosa modulates root invertase activity in response to the inhibition of long-distance sucrose transport under magnesium deficiency (2016), Plant Biol., 18, 1031-1037 .
[Wang 2016] Wang, L.; Ruan, Y.L. Critical roles of vacuolar invertase in floral organ development and male and female fertilities are revealed through characterization of GhVIN1-RNAi cotton plants (2016), Plant Physiol., 171, 405-423 .